# methyl-galactoside transport system substrate-binding protein
KEGG ortholog K10540
Symbol: mglB

## Pathways
ABC transporters (map02010)
Bacterial chemotaxis (map02030)

## Functional classification
KEGG Orthology (KO) > Brite Hierarchies > Protein families: signaling and cellular processes > Transporters
Transporters > ABC transporters, prokaryotic type > Saccharide, polyol, and lipid transporters > Methyl-galactoside transporter

## Genes in model organisms
Escherichia coli K-12 MG1655: mglB

## Cross-references
COG: COG1879
TC: 3.A.1.2.3

## References
Hogg RW et al. Nucleotide sequence and analysis of the mgl operon of Escherichia coli K12. Mol Gen Genet 229:453-9 (1991) PMID:1719366
Wilson DB. Properties of the entry and exit reactions of the beta-methyl galactoside transport system in Escherichia coli. J Bacteriol 126:1156-65 (1976) PMID:780342
Harayama S et al. Characterization of the mgl operon of Escherichia coli by transposon mutagenesis and molecular cloning. J Bacteriol 153:408-15 (1983) PMID:6294056
